Candidate Homo sapiens genes, from OCR of the figure and alias matching: MVD, ACKR1

Caption: G3M9-DLO, the oligosaccharide donor for protein N-glycosylation, is synthesized in the ER in a multi-step, topologically split pathway. The first 7 steps convert dolichyl-P (dol-P) to M5-DLO on the cytoplasmic face of the ER. Then, M5-DLO is flipped into the ER lumen and extended in 7 further steps to G3M9-DLO. The sugar donors for these luminal reactions are MPD and GPD that are synthesized on the cytoplasmic face of the ER and must be flipped to the luminal side. In addition to its role in N-glycan biosynthesis, MPD is required in the ER lumen for GPI anchor biosynthesis, O-mannosylation, and C-mannosylation. Oligosaccharyltransferase (OST) transfers the oligosaccharide from G3M9-DLO to Asn residues within glycosylation sequences in translocating proteins as they emerge from the translocon into the ER lumen. The dolichyl-PP product of the OST reaction is recycled. The multistep synthesis and transfer of the oligosaccharide require at least 40 gene products.
Paper: LIPID SOMERSAULTS: UNCOVERING THE MECHANISMS OF PROTEIN-MEDIATED LIPID FLIPPING. Thomas Günther Pomorski, et al. Prog Lipid Res. ;64:69-84. PMC5127727, F6
Pathway figure: LIPID SOMERSAULTS: UNCOVERING THE MECHANISMS OF PROTEIN-MEDIATED LIPID FLIPPING
